# L21_leader - Streptococcaceae

Organism: Streptococcaceae
Source: RegPrecise 3
Regulator type: RNA regulatory element
Genomes: Streptococcus pyogenes M1 GAS (3 genes); Streptococcus pneumoniae TIGR4 (3 genes); Streptococcus agalactiae 2603V/R (3 genes); Streptococcus mutans UA159 (2 genes); Streptococcus uberis 0140J (3 genes); Lactococcus lactis subsp. cremoris SK11 (3 genes); Lactococcus lactis subsp. lactis Il1403 (3 genes); Streptococcus thermophilus CNRZ1066 (2 genes); Streptococcus mitis B6 (3 genes); Streptococcus sanguinis SK36 (1 genes); Streptococcus suis 05ZYH33 (2 genes); Streptococcus gordonii str. Challis substr. CH1 (3 genes); Streptococcus dysgalactiae subsp. equisimilis GGS_124 (1 genes); Streptococcus equi subsp. zooepidemicus MGCS10565 (3 genes); Streptococcus gallolyticus UCN34 (3 genes)

Regulated gene orthologs, most conserved first:
- rplU (LSU ribosomal protein L21p): 15 of 15 genomes (SPy0819, SP_1105, SAG1370, SMU.846, SUB0725, LACR_1180, L0417, str0417, smi_0926, SSA_1061, SSU05_0781, SGO_0818, SDEG_0786, Sez_1135, GALLO_1343)
- rpmA (LSU ribosomal protein L27p): 12 of 15 genomes (SPy0822, SP_1107, SAG1368, SUB0727, LACR_1182, L0421, str0418, smi_0928, SSU05_0782, SGO_0820, Sez_1133, GALLO_1341)
- ysxB (FIG139598: Potential ribosomal protein): 11 of 15 genomes (SPy0821, SP_1106, SAG1369, SMU.848, SUB0726, LACR_1181, L90693, smi_0927, SGO_0819, Sez_1134, GALLO_1342)

Biological process: Ribosome biogenesis
Regulator family: RF00559
